Regulon: LexA regulon
Species: Xylella fastidiosa 9a5c
Database: RegPrecise 3
Biological process: SOS response
Effector: DNA damage
Regulator family: LexA
Regulator locus tag: XF0122
Regulog: LexA - Xanthomonadales
Regulator type: Transcription factor
Regulation mode: repressor
Size: 7 genes in 2 operons
Method: comparative genomics reconstruction; positions are relative to the first gene's start codon

Regulated operons:
Operon XF2297-XF1669-XF2315-XF2316-XF2317
  Site: GATTTAGTAAAATTACTAA at -140 (score 4.9)
  XF2297 (XF2313): Adenine DNA methyltransferase, phage-associated
  XF1669 (XF2314): Phage-related lysozyme
  XF2315: Hypothetical protein
  XF2316: Hypothetical protein
  XF2317: Hypothetical protein
Operon lexA-recA
  Site: TTATTAGTAATAATACTAA at 15 (score 6.8)
  lexA (XF0122): SOS-response repressor and protease LexA (EC 3.4.21.88)
  recA (XF0123): Recombinase A
